MNXR194836: reaction in the MetaNetX namespace

Reaction: 3-Buten-2-one (MNXM1099777) + NADPH (MNXM738702) = butan-2-one (MNXM146122) + NADP(+) (MNXM5)
Not balanced or not checked.
Compounds:
- 3-Buten-2-one (MNXM1099777; sabiorkM:30271)
- NADPH (MNXM738702; chebi:57783), C21H26N7O17P3, charge -4, SMILES NC(=O)C1=CN([C@@H]2O[C@H](COP(=O)([O-])OP(=O)([O-])OC[C@H]3O[C@@H](N4C=NC5=C4N=CN=C5N)[C@H](OP(=O)([O-])[O-])[C@@H]3O)[C@@H](O)[C@H]2O)C=CC1
- butan-2-one (MNXM146122; chebi:28398), C4H8O, charge 0, SMILES CCC(C)=O
- NADP(+) (MNXM5; chebi:58349), C21H25N7O17P3, charge -3, SMILES NC(=O)C1=CC=C[N+]([C@@H]2O[C@H](COP(=O)([O-])OP(=O)([O-])OC[C@H]3O[C@@H](N4C=NC5=C4N=CN=C5N)[C@H](OP(=O)([O-])[O-])[C@@H]3O)[C@@H](O)[C@H]2O)=C1
EC numbers: 1.3.1

The same reaction in each source database:
- SABIO-RK 15379: H+ + NADPH + 3-Buten-2-one = NADP+ + 2-Butanone
